Organism: Drosophila melanogaster
Assembly: Heterotetramer

Components:
Ada3 (UniProt M9PHZ1), 1 copy
Ada2b (Transcriptional adapter 2b, UniProt Q8I8V0-1), 1 copy
Gcn5 (UniProt Q9VTZ1), 1 copy
Sgf29 (SAGA-associated factor 29kDa, UniProt Q9W2I4), 1 copy

EC: 2.3.1.48
Rhea reactions: RHEA:21992
Evidence: biological system reconstruction evidence based on inference from background scientific knowledge used in manual assertion (ECO:0005547)
References: PMID 32739556, PMID 30715476, PMID 32735945

Complex: ADA complex
Complex Portal accession: CPX-2824
Also called: Ada2/Gcn5/Ada3 transcription activator (ADA) complex

Chromatin remodelling complex that primarily acetylates nucleosomal histones, preferentially histone H3 and nucleosomal substrates, thus regulating transcription.

Gene Ontology: ADA complex (GO:0140671); histone acetyltransferase activity (GO:0004402); regulation of transcription by RNA polymerase II (GO:0006357); nucleus (GO:0005634)